Organism: Homo sapiens

Regulation collected from pathway and interaction resources:
1. AR (Androgen receptor) regulates transcription of [this gene product] [HTRIdb; PMID 20610535]
2. ESR1 (Estrogen receptor) regulates transcription of [this gene product] [ARACNe-GTEx, HTRIdb, PAZAR, ReMap, DoRothEA confidence B; PMID 18414489]
3. FOXP3 (Forkhead box protein P3) regulates transcription of [this gene product] [HTRIdb; PMID 20554955]
4. MYC (Myc proto-oncogene protein) regulates transcription of [this gene product] [HTRIdb; PMID 18414489]
5. Binding partners, no direction known: PPP1CA [HINT, HPRD, SPIKE; PMID 19389623, 15231748, 16189514]; RAB27A [HINT, HPRD, Lit-BM-17; PMID 11773082, 11980908, 33961781, 12590134]

Intercellular roles and location: intracellular, plasma membrane

Target: SYTL2
Identifier: Q9HCH5
Protein name: Synaptotagmin-like protein 2